MNXR115635: reaction in the MetaNetX namespace

Reaction: 2-O-D-alanyl-1-O-phosphatidylglycerol (MNXM162737) + [2-(betaGlcNac)-Rib-ol-P]n-[2-(alphaGlcNac)-Rib-ol-P]-Gro-P-Gro-P-ManNAc-GlcNAc-PP-undecaprenol (MNXM163613) = polyisoprenyl-poly(ribitol phosphate) teichoic acid (S. aureus) (MNXM163886) + phosphatidylglycerol 12:0 (MNXM730279)
Not balanced or not checked.
EC numbers: 2.3.1.M32

The same reaction in each source database:
- MetaCyc 6.1.1.13-RXN: 2-O-D-alanyl-1-O-phosphatidylglycerol + [2-(betaGlcNac)-Rib-ol-P]n-[2-(alphaGlcNac)-Rib-ol-P]-Gro-P-Gro-P-ManNAc-GlcNAc-PP-undecaprenol => a phosphatidylglycerol + polyisoprenyl-poly(ribitol phosphate) teichoic acid (S. aureus)
